Curated chemical-gene interactions, Comparative Toxicogenomics Database
Organism: Pseudechis australis

Effects on cell and tissue processes:
- the compound results in decreased phospholipase A2 activity (PMID 27571102)

Compound: varespladib (MeSH C117948)
